# 5-hydroxytryptamine receptors, G protein-coupled
Organism: Homo sapiens
Source: HGNC, mainclass

Members (12):
- HTR1A, HTR1B, HTR1D, HTR1E, HTR1F, HTR2A, HTR2B, HTR2C, HTR4, HTR5A, HTR6, HTR7